# Ras association domain-containing protein 3
KEGG ortholog K09852
Symbol: RASSF3

Genes in model organisms:
* Homo sapiens (human): RASSF3
